SDF2L1: innate immunity interactions
Curated in InnateDB. Organism: Homo sapiens.

- SUZ12 interacts with SDF2L1 (physical association). anti bait coimmunoprecipitation, epithelial cell, prostate gland, PMID 24457600; affinity chromatography technology, PMID 24457600